Pathway figure: Aspartate and aspartate transport in the pathway of prostate citrate production
Paper: EAAC1 is expressed in rat and human prostate epithelial cells; functions as a high-affinity L-aspartate transporter; and is regulated by prolactin and testosterone. Renty B Franklin, et al. BMC Biochem. 2006;7:10-10. PMC1456973, F6
Automatic matches of the figure's words to Homo sapiens gene names (unchecked): CS, MAL, CIT

Caption: The role of aspartate and aspartate transport in the pathway of prostate citrate production. Aspartate via mAAT provides the four-carbon source of oxalacetate that condenses with acetyl coA for citrate synthesis. The oxidation of citrate via the Krebs cycle is prevented by the inhibition of m-aconitase by zinc. The utilized aspartate is replenished by the transport of aspartate from interstitial fluid by the EAAC1 aspartate transporter. Note the extremely high concentration of citrate in prostatic fluid secretion that requires a substantial and continuous supply of aspartate. mAAT = mitochondrial aspartate aminotransferase; GDH = glutamic dehydrogenase; CS = citrate synthase; ACON = mitochondrial aconitase; PDH = pyruvate dehydrogenase.
